GMP reductase 2 (gene GMPR2, UniProt Q9P2T1, HMDBP00678, locus 14q12); also called Guanosine 5'-monophosphate oxidoreductase 2, Guanosine monophosphate reductase 2

Organism: Homo sapiens
Type: enzyme
EC: 1.7.1.7
General function: Involved in catalytic activity
Specific function: Catalyzes the irreversible NADPH-dependent deamination of GMP to IMP. It functions in the conversion of nucleobase, nucleoside and nucleotide derivatives of G to A nucleotides, and in maintaining the intracellular balance of A and G nucleotides. Plays a role in modulating cellular differentiation.
Domains: IMPDH (PF00478)

Reactions
reaction R01134 (experimental data)

Pathways
Purine metabolism (map00230)

Associated metabolites
NADP; NADPH; Ammonia; Inosinic acid; Guanosine monophosphate; Hydrogen Ion

Gene Ontology
Biological process: purine nucleobase metabolic process; nucleotide metabolic process; purine-containing compound salvage
Cellular component: cytosol
Function: gmp reductase activity; oxidoreductase activity, acting on nadh or nadph, nitrogenous group as acceptor; oxidoreductase activity; oxidoreductase activity, acting on nadh or nadph; catalytic activity
Molecular function: metal ion binding; GMP reductase activity
Process: nitrogen compound metabolic process; metabolic process; cellular nitrogen compound metabolic process; nucleobase, nucleoside, nucleotide and nucleic acid metabolic process; nucleobase, nucleoside and nucleotide metabolic process; nucleoside phosphate metabolic process; nucleotide metabolic process; oxidation reduction

References
PMID 15489334, PMID 19608861, PMID 12009299, PMID 12669231